A KEGG ortholog group

Functional classification:
KEGG Orthology (KO) > Brite Hierarchies > Protein families: genetic information processing > Spliceosome
Spliceosome > Other splicing related proteins > Spliceosome associated proteins (SAPs) > SR proteins

The ortholog described above: A-kinase anchor protein 17
KEGG ortholog K13169
Symbol: AKAP17, SFRS17

Genes in model organisms:
Homo sapiens (human): AKAP17A
Mus musculus (house mouse): Akap17a, Akap17b
Drosophila melanogaster (fruit fly): Xe7
Caenorhabditis elegans (nematode): cux-7
Arabidopsis thaliana (thale cress): ZCW7
Rattus norvegicus (rat): Akap17a, Akap17b
Danio rerio (zebrafish): akap17a
Oryza sativa japonica (Japanese rice): 9267770

Cross-references:
GO: 0051018

References:
Jarnaess E et al. Splicing factor arginine/serine-rich 17A (SFRS17A) is an A-kinase anchoring protein that targets protein kinase A to splicing factor compartments. J Biol Chem 284:35154-64 (2009) PMID:19840947
